Transcription factor: Rfx3 (regulatory factor X, 3 (influences HLA class II expression))
Species: Mus musculus
Database: TRRUST v2
Content: regulatory links found by sentence-based text mining and checked by hand

Targets, direction not stated (1):
- Gck (glucokinase): PMID 20413507
